MNXR144284: 3alpha-(17beta)-hydroxysteroid dehydrogenase (NAD(+))

Reaction: NADH + H(+) + androsterone = 5alpha-androstane-3alpha,17beta-diol + NAD(+)
Mass and charge balanced.
Compounds:
- NADH (MNXM10; chebi:57945), C21H27N7O14P2, charge -2, SMILES NC(=O)C1=CN([C@@H]2O[C@H](COP(=O)([O-])OP(=O)([O-])OC[C@H]3O[C@@H](N4C=NC5=C4N=CN=C5N)[C@H](O)[C@@H]3O)[C@@H](O)[C@H]2O)C=CC1
- H(+) (MNXM1; mnx:PROTON), H, charge 1, SMILES [H+]
- androsterone (MNXM730462; chebi:16032), C19H30O2, charge 0, SMILES C[C@]12CC[C@@H](O)C[C@@H]1CC[C@@H]1[C@@H]2CC[C@]2(C)C(=O)CC[C@@H]12
- 5alpha-androstane-3alpha,17beta-diol (MNXM729267; chebi:36713), C19H32O2, charge 0, SMILES C[C@]12CC[C@@H](O)C[C@@H]1CC[C@@H]1[C@@H]2CC[C@]2(C)[C@@H](O)CC[C@@H]12
- NAD(+) (MNXM8; chebi:57540), C21H26N7O14P2, charge -1, SMILES NC(=O)C1=CC=C[N+]([C@@H]2O[C@H](COP(=O)([O-])OP(=O)([O-])OC[C@H]3O[C@@H](N4C=NC5=C4N=CN=C5N)[C@H](O)[C@@H]3O)[C@@H](O)[C@H]2O)=C1
EC numbers: 1.1.1.-; 1.1.1.239 (3alpha-(17beta)-hydroxysteroid dehydrogenase (NAD(+))); 1.1.1.51 (3(or 17)beta-hydroxysteroid dehydrogenase)

The same reaction in each source database:
- KEGG R13039: Androstan-3alpha,17beta-diol + NAD+ <=> Androsterone + NADH + H+
- Rhea 42124: 5alpha-androstane-3alpha,17beta-diol + NAD(+) = androsterone + NADH + H(+)
- SABIO-RK 11208: NADH + H+ + 5alpha-Androstane-3alpha-ol-17-one = NAD+ + 5alpha-Androstane-3alpha,17beta-diol
- SABIO-RK 11506: NAD+ + 5alpha-Androstane-3alpha,17beta-diol = NADH + H+ + 5alpha-Androstan-3alpha-ol-17-one
